Text mining of the figure suggests these Homo sapiens genes: NR0B1, MPZ, PMP22, AOCH, AKT1, AKT2, AKT3, CD40, ARHGEF7, ASCC1, H3P40, RELA, SYT1, GORASP1, WNK1, IKBKG, CREBBP, EIF4E, OPN1LW, PAG1, PCBP4, IL1A, IL1B, TNF, APP, AAAS, AAA1

Caption: LD4-PDT inhibits DSS-induced ulcerative colitis in rats via the NF-κB signaling pathway. LD4-PDT reduces AOC1-mediated mucosal inflammation, promotes the healing of colon mucosa, regulates intestinal flora, and improves the clinical symptoms of UC
Paper: Photodynamic therapy with a novel photosensitizer inhibits DSS-induced ulcerative colitis in rats via the NF-κB signaling pathway. Yumei Rong, et al. Front Pharmacol. 2024;15(NA). PMC11750845, F7
Pathway figure: LD4-PDT inhibits DSS-induced ulcerative colitis in rats via the NFKB signaling pathway
